An enzyme

[Reaction]
* trans-3-hydroxy-L-proline = 1-pyrroline 2-carboxylate + H2O

[Reactions in KEGG]
* trans-3-Hydroxy-L-proline <=> 1-Pyrroline-2-carboxylate + H2O (R04374)

[Substrates]
* trans-3-hydroxy-L-proline

[Products]
* 1-pyrroline 2-carboxylate; H2O

[Pathways]
* Arginine and proline metabolism (map00330)
* Metabolic pathways (map01100)

Name of this enzyme: trans-L-3-hydroxyproline dehydratase
EC 4.2.1.77
Class: Lyases > Carbon-oxygen lyases > Hydro-lyases
Systematic name: trans-3-hydroxy-L-proline hydro-lyase (1-pyrroline-2-carboxylate-forming)
Also called: trans-L-3-hydroxyproline hydro-lyase

[Comment]
* Highly specific.

[Orthologs]
* trans-L-3-hydroxyproline dehydratase (L3HYPDH, K18384): human L3HYPDH
* trans-L-3-hydroxyproline dehydratase (lhpL, K22548)

[History]
* EC 4.2.1.77 created 1984

[References]
* Ramaswamy SG. Conversion of 3-hydroxyproline to proline in the rat requires reduced pyridine-nucleotides. Fed Proc 42:2232 (1983)
* Visser WF et al. Identification of a human trans-3-hydroxy-L-proline dehydratase, the first characterized member of a novel family of proline racemase-like enzymes. J Biol Chem 287:21654-62 (2012) PMID:22528483
